FYVE, RhoGEF and PH domain-containing protein 2 (gene FGD2, UniProt Q7Z6J4, HMDBP08391, locus 6p21.2); also called Zinc finger FYVE domain-containing protein 4

Organism: Homo sapiens
Location: Nucleus; Cytoplasm; Cytoplasm; Cell projection; Early endosome; cytoskeleton (Probable); Early endosome membrane; ruffle membrane
General function: Involved in Rho guanyl-nucleotide exchange factor activity
Specific function: Activates CDC42, a member of the Ras-like family of Rho- and Rac proteins, by exchanging bound GDP for free GTP. Activates JNK1 via CDC42 but not RAC1. Binds to phosphatidylinositol 4,5- bisphosphate, phosphatidylinositol 3,4,5-trisphosphate, phosphatidylinositol 5-monophosphate, phosphatidylinositol 4- monophosphate and phosphatidylinositol 3-monophosphate
Domains: PH (PF00169), FYVE (PF01363), RhoGEF (PF00621)

Associated metabolites
Guanosine triphosphate; Phosphatidylinositol 3,4,5-trisphosphate

Gene Ontology
Component: cell part; intracellular
Function: cation binding; rho guanyl-nucleotide exchange factor activity; ras guanyl-nucleotide exchange factor activity; small gtpase regulator activity; gtpase regulator activity; nucleoside-triphosphatase regulator activity; enzyme regulator activity; zinc ion binding; transition metal ion binding; binding; metal ion binding; ion binding
Process: regulation of cellular process; regulation of biological process; biological regulation; regulation of cell communication; regulation of signal transduction; regulation of small gtpase mediated signal transduction; regulation of ras protein signal transduction; regulation of rho protein signal transduction

References
PMID 14574404, PMID 14702039, PMID 15489334, PMID 11214971